Candidate Homo sapiens genes, from OCR of the figure and alias matching: CD274, TRA, TRB, TRD, TRG, CD28, CTLA4

Caption: Mechanism of immune checkpoint inhibitor-induced hypophysitis (ICIH). A: The tumor antigen is presented to T lymphocyte (TLC) by antigen presenting cell (APC), which in this scenario can be a tumor cell, through the interaction between the T-cell receptor (TCR) and the major histocompatibility complex I (MHCI). Another simultaneous interaction occurs between CD28 on the TLC and B7 on the APC which leads to the completion of TLC activation. B: Cytotoxic T-lymphocyte antigen 4 (CTLA4) is a negative immunomodulator that is induced after the initial activation of TLC. CTLA4 binds to B7 with a higher affinity when compared to CD28, and causes inactivation of TLC. Programmed death 1 (PD1) is up-regulated in activated TLCs and, in response to the inflammatory state, various tissues express PD1 ligand 1 (PDL1) and the PD1/PDL1 interaction down-regulates TLC activation. These mechanisms act as immune checkpoints and are utilized by normal cells in the body to prevent immune-mediated destruction. But the tumor cells take advantage of these immunomodulatory pathways to evade the immune system. C: Immune checkpoint inhibitors (ICIs) are monoclonal antibodies that target the immune checkpoints (CTLA4, PD1/PDL1) and inhibit their action, leading to persistent TLC activation and proliferation. This up-regulation in TLC activity caused by ICIs leads to destruction of the tumor and, as an adverse effect, also causes ICIH and other immune-related adverse events. The binding of ICI to pituitary cells elicits various immune reactions: a type II hypersensitivity reaction leading to activation of macrophages and complement pathways, a type IV hypersensitivity reaction causing cytotoxic T lymphocyte activation resulting in the release of granzyme, perforin, and cytokines, and activation of humoral immunity pathway leading to the production of anti-pituitary antibodies, all of which cause the disruption of the pituitary gland. (Courtesy of Sriram Gubbi, NIDDK, NIH)
Paper: Hypophysitis: An Update on the Novel Forms, Diagnosis and Management of Disorders of Pituitary Inflammation. Sriram Gubbi, et al. Best Pract Res Clin Endocrinol Metab. ;33(6):101371-101371. PMC7078033, F1
Pathway figure: Immune checkpoint inhibitor-induced hypophysitis (ICIH)
